Lysosomal alpha-glucosidase (gene GAA, UniProt Q9MYM4, BMDBP00803)

Organism: Bos taurus
Type: enzyme
EC: 3.2.1.20
General function: Carbohydrate transport and metabolism
Specific function: Essential for the degradation of glycogen in lysosomes (PubMed:10723725). Has highest activity on alpha-1,4-linked glycosidic linkages, but can also hydrolyze alpha-1,6-linked glucans.

Reactions:
Sucrose + Water => D-Galactose + D-Fructose
Alpha-D-Glucose + D-Fructose <= Sucrose + Water
4 Alpha-D-Glucose => Glycogen 4
Dextrin => 3 Alpha-D-Glucose
D-Maltose => 2 Alpha-D-Glucose

Associated metabolites:
Alpha-D-Glucose

Pathways:
Galactose Metabolism (SMP0087225); Starch and Sucrose Metabolism (SMP0087252)